A KEGG ortholog group

Functional classification:
  KEGG Orthology (KO) > Brite Hierarchies > Protein families: metabolism > Peptidases and inhibitors
  Enzymes > 3. Hydrolases > 3.4  Acting on peptide bonds (peptidases) > 3.4.21  Serine endopeptidases > 3.4.21.102  C-terminal processing peptidase
  Peptidases and inhibitors > Serine peptidases > Family S41: C-terminal processing peptidase family

This ortholog is carboxyl-terminal processing protease.
KEGG ortholog K03797
Symbol: prc, ctpA
EC: 3.4.21.102

Genes in model organisms:
  Arabidopsis thaliana (thale cress): AT3G57680, AT4G17740, AT5G46390
  Escherichia coli K-12 MG1655: prc
  Bacillus subtilis subsp. subtilis 168: ctpA, ctpB
  Oryza sativa japonica (Japanese rice): 4327866, 4340883, 9269176
  Pseudomonas aeruginosa PAO1: prc, PA5134
  Synechocystis sp. PCC 6803: ctpA, ctpB, prc

Cross-references:
  COG: COG0793

References:
  Shestakov SV et al. Molecular cloning and characterization of the ctpA gene encoding a carboxyl-terminal processing protease. Analysis of a spontaneous photosystem II-deficient mutant strain of the cyanobacterium Synechocystis sp. PCC 6803. J Biol Chem 269:19354-9 (1994) PMID:8034700
  Tadokoro A et al. Interaction of the Escherichia coli lipoprotein NlpI with periplasmic Prc (Tsp) protease. J Biochem 135:185-91 (2004) doi:10.1093/jb/mvh022
